befunolol
Homo sapiens, Comparative Toxicogenomics Database, MeSH C006034

Interactions in context:
- befunolol binds to and results in decreased activity of ADRB1 protein (PMID 11436944)
- befunolol binds to and results in decreased activity of ADRB2 protein (PMID 11436944)
